A drug

[Properties]
* Type: Monoclonal antibody

[Efficacy]
* Antineoplastic, Anti-CD20 antibody

[Diseases]
* Non-Hodgkin's lymphoma (CD20 positive)
* Chronic lymphocytic leukemia (CD20 positive)
* Rheumatoid arthritis
* Granulomatosis with polyangiitis; Wegener's granulomatosis
* Microscopic polyangiitis
* Pemphigus vulgaris

[Targets]
* CD20

[Pathways of the targets]
* Hematopoietic cell lineage (hsa04640)

The drug described above: Rituximab (USAN/INN)
KEGG drug D02994
Also called: Rituximab (genetical recombination) (JAN); Rituximab (genetical recombination) [Rituximab biosimilar 1] (JAN); Rituximab (genetical recombination) [Rituximab biosimilar 2] (JAN); Rituximab-abbs; Rituximab-pvvr; Rituximab-arrx; Rituxan (TN); Riabni (TN); Truximab (TN)

[Classification]
* Anatomical Therapeutic Chemical (ATC) classification > L ANTINEOPLASTIC AND IMMUNOMODULATING AGENTS > L01 ANTINEOPLASTIC AGENTS > L01F MONOCLONAL ANTIBODIES AND ANTIBODY DRUG CONJUGATES > L01FA CD20 (Clusters of Differentiation 20) inhibitors > L01FA01 Rituximab
* USP drug classification > Antineoplastics > Monoclonal Antibody/Antibody-Drug Conjugate > Anti-CD20 Antibodies > Rituximab
* USP drug classification > Immunological Agents > Immunosuppressants > Immunosupressants, Other > Rituximab
* Therapeutic category of drugs in Japan > 4  Agents affecting cellular function > 42  Antineoplastics > 429  Miscellaneous > 4291  Other Antitumors
* Target-based classification of drugs > Cell surface molecules and ligands > Other cell surface molecules > CD molecules > CD20
* New drug approvals in Europe [br08329.html] > European public assessment reports (EPAR) authorised medicine
* New drug approvals in Japan [br08318.html] > Drugs with new active ingredients
* New drug approvals in the USA, Europe and Japan [br08328.html] > Approval dates by FDA, EMA and PMDA
* Pharmacogenomic biomarkers [br08341.html] > Somatic variations in targeted cancer therapies

[Comment]
* Therapeutic category: 4291
* ATC code: L01FA01
* Product: D02994<JP/US>
* Product (mixture): D11393<US>

[Cross-references]
* CAS: 174722-31-7
* PubChem: 17397150
* J-GLOBAL: J1.653.613J
